Pathway figure: Proposed mechanisms by which PTH activates Wnt/Beta-catenin pathway in osteoblasts and osteocytes to modulate bone turnover
Paper: Role of the Wnt/β-Catenin Pathway in Renal Osteodystrophy. Sarah-Kim Bisson, et al. Int J Endocrinol. 2018;2018:5893514. PMC5901476, F3
Candidate Homo sapiens genes, from OCR of the figure and alias matching: PTH, CTNNB1, GSK3B

Caption: Proposed mechanisms by which PTH activates Wnt/β-catenin pathway in osteoblasts and osteocytes to modulate bone turnover. In the osteoblast (left), PTH binding to Lrp6 and PTH1R activates PKA, which activates the Wnt/β-catenin pathway by phosphorylating Lrp6. The levels of β-catenin rise, which leads to modulation of RANKL and OPG expression resulting in a decreased RANKL/OPG ratio. PKA itself can also directly stabilize β-catenin through phosphorylation and also directly stimulates RANKL production. The increased production of RANKL when PTH is administered continuously might be mediated by this action of PKA. A similar mechanism occurs in the osteocyte (right), presumably also through Lrp6 signaling. While it is unconfirmed whether PKA can also directly stimulate RANKL transcription in osteocytes, continuous PTH in osteocytes activates RANKL production while only activating the Wnt/β-catenin instead increases OPG production. A notable difference between how both cell types respond to PTH is that PKA activation inhibits sclerostin production in osteocytes. The decrease in sclerostin could partly explain the resulting increase in bone formation when PTH is given intermittently. Moreover, expression of sclerostin in osteocytes seems to further upregulate RANKL in those same cells.
